Decreased testosterone by the fetal Leydig cells, Dysgenesis of fetal Leydig cells
Key event 657, AOP-Wiki

Level of organisation: Organ
Component: process abnormal fetal Leydig cell differentiation (MP:0013603), action increased
Component: process Testicular dysgenesis (HP:0008715), action increased

Part of:
- Modulation of Adult Leydig Cell Function Subsequent Glucocorticoid Activation in the Fetal Testis (AOP 66, as key event)
- Modulation of Adult Leydig Cell Function Subsequent to Alterations in the Fetal Testis Protome (AOP 68, as key event)